2,3,4,7,8-Pentachlorodibenzofuran
KEGG compound C18106
Also called: 2,3,4,7,8-PeCDF; PCDF 114

Properties:
* Formula: C12H3Cl5O
* Exact mass: 337.8627
* Mol weight: 340.41

Pathways:
* Dioxin degradation (map00621)

Classification:
* Endocrine disrupting compounds > Dioxins and dioxin-like compounds > PCDFs

Cross-references:
* CAS: 57117-31-4
* PubChem: 96024323
* ChEBI: 81508
* J-GLOBAL: J364.337I
